Potassium channel complex (Kcnb1, Kcne2, Kcne1, Kcnh2)
Rattus norvegicus, CORUM

Kv2.1 is a voltage-gated potassium (Kv) channel alpha-subunit expressed in mammalian heart and brain. MinK-related peptides (MiRPs), encoded by KCNE genes, are single-transmembrane domain ancillary subunits that form complexes with Kv channel alpha-subunits to modify their function. MinK and MiRP1, but not MiRP2, form stable complexes with Kv2.1 and with ERG in rat heart membranes.

Synonyms: Potassium channel complex (Kv2.1, MiRP1, MinK, Erg)
Functions: potassium channel activity; potassium channel complex; voltage-gated potassium channel complex
Disease: Mutations in human MinK (KCNE1) and MiRP1 (KCNE2) are associated with inherited and acquired forms of long QT syndrome (LQTS).
Cell line: rat heart
Purification: coimmunoprecipitation
Reference: PMID 19219384

Subunits (4):
- Kcne1 (potassium voltage-gated channel subfamily E regulatory subunit 1): Potassium voltage-gated channel subfamily E member 1
- Kcnb1 (potassium voltage-gated channel subfamily B member 1): Potassium voltage-gated channel subfamily B member 1
- Kcne2 (potassium voltage-gated channel subfamily E regulatory subunit 2): Potassium voltage-gated channel subfamily E member 2
- Kcnh2 (potassium voltage-gated channel subfamily H member 2): Potassium voltage-gated channel subfamily H member 2
